Inhibition of AChE and activation of CYP2E1 leading to sensory axonal peripheral neuropathy and mortality
Adverse outcome pathway 450, AOP-Wiki. Short name: Organo-Phosphate Chemicals leading to sensory axonal peripheral neuropathy and mortality

Abstract:
Organophosphate compounds (OP) such as paraoxon, ethyl parathion, methyl parathion and others are widely used insecticides. OP compounds are also being developed as warfare nerve agents like soman, sarin and tabun etc. The present adverse outcome pathway (AOP) utilizing the existing key events (KEs) and describes the risk associated with a characteristics OP exposure via acetylcholinesterase (AChE) inhibition as molecular initiating event (MIE), which roots a series of KEs that ultimately manifest the adverse outcomes (AO) of sensory axonal peripheral neuropathy and mortality. The MIE of inhibited AChE triggers the KEs: activation of CYP2E1 (aopwiki.org/events/1508), oxidative stress (aopwiki.org/events/1392), neurodegeneration (aopwiki.org/events/352), decreased neuronal network function in adult brain (aopwiki.org/events/618), sensory axonal peripheral neuropathy (aopwiki.org/events/1583) and increased mortality (aopwiki.org/events/351). The OP insecticides inhibits AChE by inhibition of serine esterases and proteases via phosphorylation (Amitai G et al., 1998, Petroianu GA et al., 2001). Farm workers exposed with commonly used OP showed sharp decrease in blood AChE (MIE) level simultaneously over expression of CYP2E1 (KE1) at mRNA level (Sharma RK et al., 2013). CYP2E1-induced oxidative stress (KE2) by over activation of JNK signaling (Schattenberg JM et al., 2014). Literature further supported that oxidative stress causes neurodegeneration (KE3) by targeting different cellular macromolecules including membrane lipid peroxidation, mitochondrial dysfunction and oxidation of protein and nucleic acid (Gandhi S et al., 2012). Thus neurodegeneration and oxidative stress are inherently related phenomena, since microglia and astrocytes are the main sources of reactive oxygen species in CNS degenerative disorders consequently oxidative stress in brain caused neurodegeneration (Mendonca HR et al., 2020, Wakatsuki S et al., 2015, Mishra V et al., 2015, Kim M et al., 2019). Neurodegeneration leads to impairment of retrograde axonal transport that prohibits the growth factor supply to long-range projection neurons, causing synapse loss, and post-synaptic dendrite retraction that leads to decrease of the neuronal network in adult brain (KE 4) (aopwiki.org/relationships/647, Seeley WW et al., 2009). Palop et al (2006) also advocated that neurodegeneration leads to neural network dysfunction. Consequently, loss of neuronal network function in adult brain leads to an important adverse outcome sensory axonal peripheral neuropathy and symptoms include numbness, lack of coordination, impairment of motor nerve, dizziness, burning sensation etc. (Diantonio et al., 2019, Valek L et al., 2019, Persson AK et al., 2016, Topp KS et al., 2000). Thus this AO represents a disparate group of diseases where epidemiological features indicate the potential for a secondary AO of mortality as final adverse outcome (Taverner T et al., 2019, Martyn CN et al., 1997, Hughes RA et al., 1995). Thus this AOP established the connection between OP chemicals and sensory axonal peripheral neuropathy including mortality to endorse predictive toxicology.

Events in order:
1. Molecular initiating event: Acetylcholinesterase (AchE) Inhibition [cellular level]
2. Key event: Activation of Cyp2E1 [molecular level]
3. Key event: Increase, Oxidative Stress [molecular level]
4. Key event: N/A, Neurodegeneration [tissue level]
5. Key event: Decreased, Neuronal network function in adult brain [organ level]
6. Adverse outcome: Increased Mortality [population level]
7. Adverse outcome: Sensory axonal peripheral neuropathy [individual level]

Causal links:
- Acetylcholinesterase (AchE) Inhibition leads to Activation of Cyp2E1 (adjacent, evidence low, quantitative understanding moderate)
- Activation of Cyp2E1 leads to Increase, Oxidative Stress (adjacent, evidence moderate, quantitative understanding moderate)
- Increase, Oxidative Stress leads to N/A, Neurodegeneration (adjacent, evidence high, quantitative understanding high)
- N/A, Neurodegeneration leads to Decreased, Neuronal network function in adult brain (adjacent, evidence high, quantitative understanding high)
- Decreased, Neuronal network function in adult brain leads to Sensory axonal peripheral neuropathy (adjacent, evidence moderate, quantitative understanding low)
- Sensory axonal peripheral neuropathy leads to Increased Mortality (non-adjacent, evidence low, quantitative understanding low)

Prototypical stressors: Paraoxon (CAS 311-45-5); Methyl parathion (CAS 298-00-0); Ethyl Parathion; Organophosphates (CAS 56-38-2, 96-64-0)

Taxa (evidence): Homo sapiens (moderate), Rattus norvegicus (high), Mus musculus (high)
Life stages: Juvenile (high), Adults (moderate)
Sex: Male (high), Female (moderate)

Evidence for chemical initiation (Acetylcholinesterase (AchE) Inhibition):
- Organophosphate and carbamate insecticides are prototypical AChE inhibitors. The OP and carbamate pesticides were synthesized specifically to act as inhibitors of AChE, with OPs developed from early nerve agents (e.g., sarin) and carbamate pesticides based on the natural plant alkaloid physostigmine (Ecobichon 2001).
- A positive and significant correlation between the log of the Eserine IC50 (in vitro) for AChE inhibition and the log Km value for the AChE in the fish and crustacea species has been reported, explaining 92% of the variation in enzyme inhibition (Monserrat and Bianchini, 2001). Similar success was found in relating the rate constants for inhibition of AChE in housefly and the pseudo first-order hydrolysis rate constant for active forms of OPs (Fukuto 1990).
- The open literature includes many studies on vertebrate and invertebrate species that demonstrate a clear dependence of AChE activity on the dose or concentration of the substance with increased concentrations leading to an increase in the inhibition of AChE (e.g., fish ( Karen et al., 2001), birds (Hudson et al., 1984 (see dimethoate and disulfoton), Grue and Shipley 1984; and Al-Zubaidy et al., 2011); cladocera (Barata et al., 2004); nematodes (Rajini et al., 2008); rodents (Roberts et al., 1988; and mollusk (Bianco et al., 2011)).
- The open literature includes many studies on vertebrate and invertebrate species that demonstrate a clear relationship between increasing AChE inhibition as duration of exposure increases (e.g., amphibians ( Venturino et al., 2001); fish (Rao 2008; Ferrari et al., 2004); insects (Rose and Sparks 1984); birds (Ludke 1985; Grue and Shipley 1984); annelids (Reddy and Rao 2008); cladocera (Barata et al., 2004)).
- Rao et al. 2008 exposed the estuarine fish Oreochromis mossambicus to a 24 h LC50 concentration of chlorpyrifos and reported that it took 6 hr to reach >40% AChE inhibition and 24 hr to reach 90% AChE inhibition. It took >100 days to recover to normal AChE levels when fish were placed in clean water.
- A time course study of earthworms (Eisenis foetida) exposed to the 48 hr LC50 of profenofos found a significant relationship (between increases in percent inhibition of AChE and increase in time of exposure from 8-48 hrs (Chakra Reddy and Rao 2008).

Regulatory relevance (Increased Mortality):
Increased mortality is one of the most common regulatory assessment endpoints, along with reduced growth and reduced reproduction.

Overall assessment:
Exposure to OP toxicants is the major source of poisoning worldwide, which affecting approximately 3 million populations early, out of which nearly 15% die as a consequence of poisoning (Farizatto KLG et al., 2017; Eddleston et al., 2008). Exposure route of OP pesticide may be drinking contaminated water, breathing vapors of the toxicants, or direct exposure to a person’s skin with the toxicant. Stressor OPs causes inhibition of MIE (AChE) is well documented in literatures. OP pesticides like parathion and chlorpyrifos exercise their toxicity by irreversible inhibition of AChE (Amitai G et al., 1998). Irreversible inhibition of AChE by OPs in birds, insects, fish, and mammals causes neurotoxicity via characteristics cholinergic toxicity (Cao J et al., 2020; Pundir, C. S et al., 2012). AChE hydrolyses acetylcholine into acetic acid and choline, thus terminates the action of the neurotransmitter acetylcholine. This hydrolysis is inhibited by OP pesticides as OP interfere with the breakdown of acetylcholine by binding to the AChE, which resulted in accumulation of acetylcholine in the nerve synapses and triggered interrupted neurotransmission (Thapa S et al., 2017). Thus OP-induced synaptotoxicity is directly associated with MIE (inhibition of AChE). Inhibition of AChE activates the expression of Cytochrome P450 2E1 i.e CYP2E1 (KE1) as reported in farm workers exposed with OP (Sharma RK et al., 2013). A correlation study between inhibited AChE and CYP2E1 induction in mouse brain is reported by Ma JQ et al., 2016. Enzymology study showed that AChE reactivator’s oxime were tested positive for their potential to inhibit CYP2E1 (Spicakova A et al., 2016; Veinlichova A et al., 2009). As previous study reported CYP2E1 a free enzyme with significant pro-oxidant activity is rich source of oxidative stress (Ma JQ, et al., 2016). Thus, in brain the expression of CYP2E1 results in the formation of oxygen radical intermediates and increased oxidative stress (KE2) in the astrocytes of CNS via JNK signaling (Schattenberg JM et al., 2014, Lu Y et al., 2008 Jin, M et al., 2013). Neurodegeneration are characterized by oxidative stress associated disorder with slow and gradual deterioration of structure and function of neurons (Uddin MS et al., 2020). Recent study reported that oxidative stress (KE2) mediated the neurodegeneration (KE3) via mitochondrial dysfunction and excitotoxicity (Uddin MS et al., 2020). Since the main source of oxidative stress in CNS is microglia and astrocytes thus oxidative stresses and neurodegeneration are associated together (Gandhi S et al., 2012). In vitro and in vivo study by Wakatsuki S, et al. (2015) revealed that oxidative stress induced two major pathways of neurodegeneration, neuronal apoptosis and axonal degeneration via phosphorylation dependent ZNFR1 signaling. Previous study suggested that in transgenic mouse model, neurological defects and network dysfunction are associated with neurological diseases (Palop et al., 2006). As per neuropathological inferences, neuroimaging technique, patients suffering from neurodegeneration and the supporting proof from transgenic animal models of neurodegeneration, it’s recommended that neurodegeneration is largely associated with decreased neural network function in adult brain. (aopwiki.org/relationships/647, Palop et al., 2007; Seeley WW et al., 2009). Thus neurodegeneration induced loss of neuronal network function in adult brain. Degeneration of injured axons is characteristics features of peripheral neuropathy as animal models demonstrated that blocking axon degeneration can prevent the development of peripheral neuropathy (DiAntonio. 2019). Axonal degeneration of peripheral sensory neurons is a main clinical index of peripheral sensory neuropathy (Liu H et al., 2017). Axonal degeneration induced peripheral neuropathy via self-destructive pathways and mechanistic study in mammalian model highlighted the three distinct pathways i.e wallerian degeneration, apoptosis-induced axon degeneration and pruning-induced axon degeneration (Geden MJ et al., 2016; DiAntonio et al., 2019). As per existing AOP relationship, impaired axonial transport leads to sensory axonal peripheral neuropathy (aopwiki.org/relationships/1835). The loss of neuronal network function in adult brain (KE4) leads to sensory axonal peripheral neuropathy (AO) with symptoms of numbness, lack of coordination, impairment of motor nerve, dizziness, burning sensation etc. (DiAntonio et al., 2019, Valek L et al., 2019, Persson AK et al., 2016, Topp KS et al., 2000). Axonal neuropathy in childhood causes wasting, weakness and delayed development which impacts nervous system and other systemic manifestation, eventually causes mortality (Yiu EM et al., 2012). Peripheral neuropathy is generally irreversible disease with principle of treatment to prevent the progress of disease and related complications (Azhary H et al., 2010, Hicks CW et al., 2019). Since peripheral neuropathy is desperate group of diseases including several common and rare disease thus possess significant contribution in burden of disease and fatal disability in population (Martyn CN and Hughes RA, 1997). As per latest report Peripheral neuropathy was independently allied with mortality in the U.S. population, conclude that decreased sensation in the foot may be an unpredictable risk factor for death and the incident rate of mortality due to peripheral neuropathy is 34.3 % in the general population (Hicks CW et al., 2021). Consequently this evidence reveals the relation between AO (peripheral neuropathy) with enhanced mortality as terminal AO. Thus this AOP can open the route between MIE and AO that is important to scan the human health assessment specially the individual with potential pesticides exposure risk.

Domain of applicability:
Life Stage Applicability
The key molecular target is the AChE enzyme, which appears to be available in all life stages of different species.
Life Stage | Evidence
Child | High
Adult | Moderate
Taxonomic Applicability
Term | Scientific Term | Evidence | Links
Homo sapiens | Homo sapiens | Moderate |
Rattus norvegicus | Rattus norvegicus | High |
Mus musculus | Mus musculus | High |
Sex Applicability
Sex* | Evidence
Female | Moderate
Male | High
*Study with 44 children for scanning the OP pesticide exposure risk witnessed differences for sex of the child, with male levels higher than female levels (Loewenherz C et al., 1997).

Essentiality of the key events:
Rationale for essentiality calls:
- MIE: Inhibition, AChE: AChE hydrolyses acetylcholine into acetic acid and choline, thus terminates the action of the neurotransmitter acetylcholine. This hydrolysis is inhibited by OP pesticides as OP interfere with the breakdown of acetylcholine by binding to the AChE, which resulted in accumulation of acetylcholine in the nerve synapses and triggered interrupted neurotransmission (Thapa S et al., 2017). Previous studies with vertebrate and invertebrate validate the dependence of AChE activity to the dose of OP and increasing inhibition of AChE in dose dependent manner with OP as reported in fish, birds, nematodes, rodents and mollusk (https://aopwiki.org/events/12). Inhibition of acetylcholine binding at the serine site results in an accumulation of acetylcholine in synapses with muscarinic and nicotinic receptors which resulting in unregulated excitation at junctions (https://aopwiki.org/events/10).
- Key Event 1: Activation, CYP2E1: CYP2E1 can define as a P450 monooxygenase that activates the substrates by the addition of oxygen and producing an electrophilic metabolite (https://aopwiki.org/aops/220; Smith, et al. 2016). CYP2E1 in its catalytic cycle produce reactive oxygen species and expressed in the different part of human brain including cortex, cerebellum, hippocampus, thalamus and stratum and produce reactive oxygen species in its catalytic cycle. CYP2E1 is linked with oxidative damage of the brain (Jin, M et al., 2013). Activation of CYP2E1 is ultimately associated with the increase production of ROS (aopwiki.org/relationships/1726). Maneb and Paraquate a neurodegenerative pesticide enhanced the expression of CYP2E1 in male wistar rat which causes oxidative stress (Ahmad I et al., 2014). Activity of CYP2E1 is increasing with drugs, anesthetic agents, pesticides and related disorder (García-Suástegui WA et al., 2017) and linked with AChE inhibition as reported in farm worker (Sharma RK et al., 2013). The highest level of CYP2E1 is found in the mitochondria and the endoplasmic reticulum of rat’s brain cells. Expression of CYP2E1 was found in the amygdala and prefrontal cortex in human brain (aopwiki.org/events/1508).
- Key Event 2: Oxidative stress: The association between activation of CYP2E1 and the formation of ROS, which eventually leads to oxidative stress are well documented (https://aopwiki.org/relationships/1726). Study by Haorah et al. (2008) showed that CYP2E1 indeed produces ROS. Oxidative stress leads to neuronal apoptosis and neuronal degeneration by activating ZNRF1 via epidermal growth factor receptor (EGFR)–mediated phosphorylation (Wakatsuki S et al., 2015). ROS is closely associated to neuronal death in several neurological disorders including Parkinson’s and Alzheimer’s disease (Guglielmotto M et al., 2009). Acute injury of the brain including brain trauma and cerebral ischemia (Chen SD et al., 2011) or psychiatric disorders like autism, attention deficit, depression and schizophrenia (Michel TM et al., 2012) are also linked with ROS. ROS may target several different substrates and organelle of the cell like DNA, RNA oxidation, or lipid peroxidation (Gandhi S et al., 2012). ROS induced DNA mutation, DNA-protein crosslinks, DNA strand break and transformed purine and pyridine bases is documented (Gandhi S et al., 2012).
- Key Event 3: Neurodegeneration: Neurodegeneration is the loss of neuron cells in the brain and spinal cord. The loss of neurons can be define in term of ataxia and dementia i.e. functional loss and sensory dysfunction respectively. Each parts of the brain have their own individual function, thus the neurodegeneration is dependent to individual neuronal loss (Uttara, B et al., 2009). Neurodegeneration is a key aspect of a number of diseases called “neurodegenerative diseases". All of these conditions lead to progressive brain damage and neurodegeneration due to decrease of neuronal function. Neurodegeneration and oxidative stress are inherently related phenomena, since microglia and astrocytes are the main sources of reactive oxygen species in CNS degenerative disorders thus oxidative stress in brain caused neurodegeneration (KE5) (Mendonca HR et al., 2020, Wakatsuki S et al., 2015, Mishra V et al., 2015, Kim M et al., 2019). Hence oxidative stress is the requirement for downstream key event Neurodegeneration.
- Key Event 4: Decreased, neuronal function in adult brain: The interaction of neurons is generally consists of a network of several axon terminals connected through synapses to dendrites on other neurons. Once neuron activated, resulted in firing of an electrochemical signal along the axon and it fires only if the total signal received is above firing threshold (aopwiki.org/events/618). In the brain, neurons create a network where the activity of one cell directly influences many others. Neurotransmitters are released at synaptic transmission by presynaptic neuron which further activate the receptors of the postsynaptic neuron (aopwiki.org/events/618). Synaptic transmission relies on: the availability of the neurotransmitter and the binding of the postsynaptic receptor by the neurotransmitter. Once nerve impulse attains at the synapse, the neurotransmitters releases, which influence postsynaptic neuron. The postsynaptic neurons obtain inputs from both excitatory and inhibitory neurons. The excitatory and inhibitory stimuluses all together causing inhibition or "firing" and the inhibition of AChE resulted in decrease of neuronal function (Kolb and Whishaw, 2003). Previous study confirm the inhibition of AChE by OP pesticides paraoxon and chlorpyrifos and study further reported that environmental exposure of chlorpyrifos may leads to sensory peripheral neuropathy in human (Amitai G et al., 1998).
- Adverse Outcome: Sensory axonal peripheral neuropathy: The most common neurodegenerative syndrome affecting millions of patients worldwide is Peripheral neuropathy. Peripheral neuropathy affect the motor and autonomic systems are due to axonal loss, consequently loss of neuronal function in adult brain leads to an important adverse outcome Sensory axonal peripheral neuropathy (DiAntonio et al., 2019, Valek L et al., 2019, Persson AK et al., 2016, Topp KS et al., 2000). Depending on the exposure level, some of the acute effects of OPs may leads to excessive secretions, cardiorespiratory depression and life threatening seizures. A number of long-term neurological and psychiatric consequences have been observed in survivors with acute OP exposure (Naughton SX et al., 2018). The symptoms may include sustained attention, motor impairments, psychotic episodes, depressed mood and cognitive flexibility (Steenland K et al., 1994; Pereira EF et al., 2014; Rosenstock et al., 1991; Dassanayake et al., 2007). Reversibility of neuropathy upon discontinuation of treatment is also reported (Brown, T et al., 1991). Peripheral neuropathies mostly affect sensory neurons in a length-dependent manner and therefore characterized by a stocking-and-glove distribution of the symptoms and numbness and paresthesia like sensory symptoms (Forsyth, P.a., et al. 1997, aopwiki.org/events/1583).
- Adverse Outcome Terminal: Increased, Mortality Increased mortality refers to an increase in the number of individuals dying in an experimental replicate group or in a population over a specific period of time (aopwiki.org/events/351). It has been estimated that there are 258,234 (plausible range 233,997 to 325,907) deaths from pesticide self-poisoning worldwide yearly, accounting for 30% (range 27% to 37%) of suicides globally (Gunnell D et al., 2007). Peripheral neuropathies are a disparate group of diseases their contribution to the burden of disease and disability is plausible, however there are limited epidemiological evidence that quantitatively connecting the previous AO to mortality rates with regard to the final adverse outcome (Taverner T et al., 2019, Martyn CN et al., 1997, Hughes RA et al., 1995). As per latest report Peripheral neuropathy was independently allied with mortality in the U.S. population, concluded that decreased sensation in the foot may be an unpredictable risk factor for death thus the incident rate of mortality due to peripheral neuropathy is 34.3 % in the general population (Hicks CW et al., 2021). Study in vertebrate and invertebrate showed that 70 to 80 % inhibition of AChE in brain leads to significant increase in mortality via accumulation of ACh (Russom CL et al., 2014).

Weight of evidence:
"'Biological Plausibility"'
OP induced inhibition of AChE leads to accumulation of acetylcholine (ACh) at the cholinergic synaptic clefts, resulting in to long-term activation of the nicotinic and muscarinic ACh receptors (AChR) and overstimulation of cholinergic neurons with hyper excitation and seizures (Faria, M et al., 2015; Peña Llopis, S. & Pena, 2005). OP induced seizures can grow to status epilepticus causing severe damage of brain (Weissman, B. A. & Raveh, L et al., 2008). Inhibition of AChE is associated with wide range of adverse effect including fatality, hence it’s dependent to concentration and half-life of OP dose. Major adverse effects with accumulation of ACh in peripheral system includes glandular secretions, skeletal muscle twitching, smooth muscle contractions and flaccid paralysis, simultaneously centrally mediated impacts associated with learning, memory and behavioral impairments (https://www.epa.gov/sites/production/files/2015-07/documents/cholin.pdf).
Oxidative stress is the key mechanisms involved in OP induced neurotoxicity, which can caused by over-production of reactive oxygen species (ROS) in the electron transport system and metabolism of agents by cytochrome P450 (Farkhondeh T et al., 2020). Thus the oxidative stress is inducer of neuronal apoptosis and axonal degeneration. Since it activate the ZNRF1 by inducing epidermal growth factor receptor (EGFR)–mediated phosphorylation at the 103rd tyrosine residue thus the up-regulation of ZNRF1 activity by oxidative stress leads to neuronal apoptosis and Wallerian degeneration (Wakatsuki S et al., 2015). As per neuropathological outcomes and neuroimaging of patients suffering from neurodegeneration as well as complementary evidence from transgenic animal models of neurodegeneration, it has been recommended that neurodegeneration is related to neural network dysfunction (aopwiki.org/relationships/368; Palop et al., 2007b; Seeley WW et al., 2009). Neurodegeneration leads to impairment of retrograde axonal transport that prohibits the growth factor supply to long-range projection neurons, causing synapse loss and post-synaptic dendrite retraction that leads to decreases of the neuronal network (Seeley WW et al., 2009) (https://aopwiki.org/relationships/647). Defective axonal transport are the major cause for peripheral neuropathies as the length-dependent and distal neurologic deficits observed in patients with axonal loss, which are often linked to axonal transport defects ( https://aopwiki.org/relationships/1835 ; Rowinsky, E.K et al., 1995). Mutations linked to axonal transport are known cause of Charcot-Marie-Tooth disease (a peripheral neuropathy) (Zhao, C et al., 2001). Thus the function of axon survival and axon degeneration proteins play an important role in the mechanistic insight. Usually, the clinical presentation reflects an axonal peripheral neuropathy with glove-and-stocking distribution sensory loss, collective with the features indicative of nerve hyper excitability includes paresthesia, dysesthesia, and pain. Symptoms like proprioceptive and motor effects may be prolonged, severe disabling and adversely affect activities of daily living and quality of life (Bhutani M et al., 2010).
"'Concordance of dose-response relationships:"'
Impairments in axonal transport could be detected even at concentrations that did not inhibit AChE activity and they were not blocked by cholinergic receptor antagonists (Naughton SX et al., 2018). Both neuronal culture and animal studies have reported that OP- induced axonal transport deficits as a potential non-cholinesterase mechanism for the long-term deleterious neurological effects (Naughton SX et al., 2021). Physostigmine was establish to strongly inhibit the purified eel AChE with an IC50 of 0.02 μM but not impaired axonal transport (Naughton SX et al., 2021).
"'Temporal concordance among the key events and adverse effect:"'
Sufficient literature evident that around 25 -32% of the US veterans deployed in Persian Gulf War was reported with chronic health symptoms like headache, respiratory problems, musculoskeletal pain and a number of neurological and neuropsychiatric illness including cognitive defects (Naughton SX et al., 2018; Sullivan et al., 2018), inline with exposure of OP based inhibitors of AChE (Winkenwerder, 2003). Depending to exposure level, the effect of OP exposure may include cardiorespiratory depression, life threatening seizures and long term neurological and psychiatric consequences in survival including motor impairment (Naughton SX et al., 2018; Pereira et al., 2014). As per previous report the animal models have been largely appreciated to reveal the effects of anti- AChE abuses and their connection to brain damage in humans. Harrison et al., (2004) establish that OP (Paraoxon) caused seizures in guinea pigs similar to those caused by the nerve gas soman in humans. Similarly, the anti-AChE strength of Paraoxon was similar in macaques and humans (Worek et al., 2011). Moreover, Rosenberg et al., (2017) showed that anti- AChE exposed macaques presented severe signs of toxicity such as fasciculations, miosis, salivation and convulsions including fatality in less than seven hours of application.
"'Consistency:"'
The cholinergic phase typically last within 48 hrs including medical emergency in intensive care unit (Senanayake N et al., 1987). OP induced inhibition of AChE caused accumulation of ACh at muscarinic sites and resulted in secretions, bronchoconstriction, blur vision and bradycardia. Accumulation of ACh at nicotinic sites triggered flaccid paralysis, insomnia, confusion, drowsiness convulsions, coma, and respiratory depression (PMCID: PMC6357250, EJIFCC. 1999). Peripheral neuropathy is the most common neurodegenerative disorder, caused by damaging to peripheral nerves and is an important cause of neuropathic pain including hyperalgesia, allodynia, and dysesthesias (DiAntonio et AL et al., 2019). Acute exposure of organophosphate induced delayed neuropathy is well reported which is characterized by distal degeneration of axons of CNS and PNS. Non excitability of the nerve with electromyographical signs of denervation has been noticed with progression of disease and the experimental date with human shows recovery in the young (Lotti M., 2005). Transcutaneous intoxication with OP showed the nicotinic effect in young children (Pavlovic M., 2015). A study by Yonggang Li et al (2012) reported that Adult male Sprague Dawley rats treated with acute exposure of OP (diisopropylfluorophosphate) showed that almost all animals developed severe seizures and died within 30 minutes but with delayed neuronal injury model, animal survived and delayed neuronal injury was observed till 4-72 hrs (Li Y et al., 2011). Furthermore the role of oxidative stress in neuronal injury and oxidative stress-mediated protein damage in the brains of diisopropylfluorophosphate -intoxicated rats is also documented (Li Y et al., 2012).
"'Uncertainties, inconsistencies, and data gaps:"'
Cholinergic hyper stimulation which affect nervous system via AChE inhibition is very common mode of action of OP (Pope CN et al., 1999), simultaneously the mouse lacking AChE also showed hyper sensitive of OP via non AChE mechanisms of action (Duysen EG et al., 2001). Unfortunately, the very limited evidence are available for the measurement of AChE inhibition in peripheral neural tissues or neuro-effector junctions. Reductions in neural AChE activity may not always associated with obvious clinical signs because critical functions of those specific neurons may not be sufficiently evaluated to identify associated changes or tolerance developed. The time at which potential functional effects are evaluated may also contribute to an apparent lack of concordance between functional effects and cholinesterase inhibition. Thus it is difficult to determine, with accuracy or consistently, the degree of cholinesterase inhibition that will cause specific physiological or behavioral changes (https://www.epa.gov/sites/production/files/2015-07/documents/cholin.pdf). The existing evidence mostly focused on the whole brain AChE activity, but not usually regional brain measurements, or time-course data, mainly with acute exposures. Thus this is a major limitation, and also the distribution of cholinergic pathways, their concentration and molecular form of AChE in different brain regions is not uniform. Thus, whole brain measurements of AChE inhibition may tell little or no change in activity, while masking significant changes in specific brain regions linked with particular cholinergically-mediated functions can tell more (https://www.epa.gov/sites/production/files/2015-07/documents/cholin.pdf).

Known modulating factors:
Modulating Factor (MF) | Influence or Outcome | KER(s) involved
| |

Quantitative considerations:
OP is commonly used as insecticides because it inhibits the AChE of insects (Tomlin C et al., 1994) and the same characteristic mode of cholinergic toxicity has been reported in human (Taylor P et al., 1996). Previous study showed that OP is more effective inhibitor of AChE than neuropathy target esterage (NTE) which causing delayed polyneuropathy at higher dose (Lotti M et al., 1992; Moretto A et al., 1998), simultaneously patients with low level repeated exposure of OP developed sensory neuropathy (Kaplan JG et al., 1993; Moretto A et al., 1998). Inhibition of AChE (MIE) is considered a vital event in the mechanism of cholinergic toxicity, the AChE-inhibiting OP causes a broad range of adverse effects including sensory, cognitive, and psychological effects (Reigart, R. and Roberts, 1999). Decreasing AChE level and increasing CYP2E1 (KE1) is reported in farm worker (Sharma RK et al., 2013). CYP2E1-induced oxidative stress (KE2) (Schattenberg JM et al., 2014) causes neurodegeneration (KE3) (Gandhi S et al., 2012) that leads to dysfunction of neuronal function (Palop et al., 2006). Subsequently, the loss of neuronal network function (KE4) leads to an adverse outcome of sensory axonal peripheral neuropathy (AO) and the symptoms may include lack of coordination, impairment of motor nerve, dizziness, burning sensation, numbness etc. (DiAntonio et al., 2019). This desperate group of diseases due to peripheral neuropathy causes fatal disability and mortality (AO) in population (Martyn CN and Hughes RA, 1997). As per latest report Peripheral neuropathy was self-sufficiently allied with mortality in the U.S. population, concluded that decreased sensation in the foot may be an unpredictable risk factor for death and the rate of mortality associated with peripheral neuropathy is 34.3 % in the general population (Hicks CW et al., 2021). Thus clinical symptoms with behavioral or physiological effects is the most direct evidence of the potential adverse consequences of human exposure to anticholinesterase pesticides like OP (https://www.epa.gov/sites/production/files/2015-07/documents/cholin.pdf).

Potential applications:
The potential application of this AOP includes risk assessment in predictive modeling of OP pesticide toxicity via AChE dependent pathways. Thus this AOP is an attempt to create the mechanism of organophosphorus (OP) pesticides induced sensory peripheral neuropathy and mortality as an adverse outcome. Supplementary evidence may help this AOP to fully elucidate the mechanistic approach and the neurotoxic potential of OP pesticide.

References:
Ahmad I, Shukla S, Singh D, Chauhan AK, Kumar V, Singh BK, Patel DK, Pandey HP, Singh C. CYP2E1-mediated oxidative stress regulates HO-1 and GST expression in maneb- and paraquat-treated rat polymorphonuclear leukocytes. Mol Cell Biochem. 2014 Aug;393 (1-2) :209-22. doi: 10.1007/s11010-014-2062-y.
Amitai G, Moorad D, Adani R, Doctor BP. Inhibition of acetylcholinesterase and butyrylcholinesterase by chlorpyrifos-oxon. Biochem Pharmacol. 1998; 56(3):293-299. Doi: 10.1016/s0006-2952(98)00035-5
Azhary H, Farooq MU, Bhanushali M, Majid A, Kassab MY. Peripheral neuropathy: differential diagnosis and management. Am Fam Physician. 2010 Apr 1; 81(7):887-92. PMID: 20353146.
Bhutani, Ma & Colucci, P & Laird-F, Heather & Conley, Barbara. (2011). Management of paclitaxel-induced neurotoxicity. Oncology Reviews. 4. 107-115. 10.1007/s12156-010-0048-x.
Brown, T., et al., A phase I trial of taxol given by a 6-hour intravenous infusion. Journal of Clinical Oncology, 1991. 9(7): p. 1261-1267.
Cao J, Wang M, Yu H, She Y, Cao Z, Ye J, Abd El-Aty AM, Hacımüftüoğlu A, Wang J, Lao S. An Overview on the Mechanisms and Applications of Enzyme Inhibition-Based Methods for Determination of Organophosphate and Carbamate Pesticides. J Agric Food Chem. 2020 Jul 15; 68(28):7298-7315. doi: 10.1021/acs.jafc.0c01962. Epub 2020 Jul 2. PMID: 32551623.
Chen SD, Yang DI, Lin TK, Shaw FZ, Liou CW, Chuang YC. Roles of oxidative stress, apoptosis, PGC-1α and mitochondrial biogenesis in cerebral ischemia. Int J Mol Sci. 2011; 12(10):7199-215. doi: 10.3390/ijms12107199. Epub 2011 Oct 21. PMID: 22072942; PMCID: PMC3211033.
Dassanayake T, Weerasinghe V, Dangahadeniya U, Kularatne K, Dawson A, Karalliedde L, Senanayake N. (2007) Cognitive processing of visual stimuli in patients with organophosphate insecticide poisoning. Neurology 68:2027–30. doi: 10.1212/01.wnl.0000264423.12123.f0
Deshpande LS, Phillips K, Huang B, DeLorenzo RJ (September 2014). "Chronic behavioral and cognitive deficits in a rat survival model of paraoxon toxicity". Neurotoxicology. 44: 352–7.
DiAntonio A. Axon degeneration: mechanistic insights lead to therapeutic opportunities for the prevention and treatment of peripheral neuropathy. Pain. 2019; 160 Suppl 1:S17-S22. doi:10.1097/j.pain.0000000000001528
Duysen EG, Li B, Xie W, Schopfer LM, Anderson RS, et al. Evidence for Nonacetylcholinesterase Targets of Organophosphorus Nerve Agent: Supersensitivity of Acetylcholinesterase Knockout Mouse to VX Lethality. J Pharmacol Exp Ther. 2001; 299:528–535.
Eddleston M, Gunnell D, Karunaratne A, de Silva D, Sheriff MH, Buckley NA. Epidemiology of intentional self-poisoning in rural Sri Lanka. The British Journal of Psychiatry. 2005;187:583–584.
Faria, M. et al. Zebrafish Models for Human Acute Organophosphorus Poisoning. Sci. Rep. 5, 15591; doi: 10.1038/srep15591 (2015)
Farizatto KLG, Bahr BA. Paraoxon: An Anticholinesterase That Triggers an Excitotoxic Cascade of Oxidative Stress, Adhesion Responses, and Synaptic Compromise. Eur Sci J. 2017; 13:29-37. doi:10.19044/esj.2017.c1p4
Farkhondeh, T., Mehrpour, O., Forouzanfar, F. et al. Oxidative stress and mitochondrial dysfunction in organophosphate pesticide-induced neurotoxicity and its amelioration: a review. Environ Sci Pollut Res 27, 24799–24814 (2020). https://doi.org/10.1007/s11356-020-09045-z.
Forsyth, P.a., et al., Prospective study of paclitaxel-induced peripheral neuropathy with quantitative sensory testing. Journal of Neuro-Oncology, 1997. 35(1): p. 47-53.
Gandhi S, Abramov AY. Mechanism of Oxidative Stress in Neurodegeneration. Oxid Med Cell Longev. 2012; 2012:428010.
Garcia S , Abu-Qare A, Meeker-O'Connell W, Borton A & Abou-Donia M (2003) Methyl Parathion: A Review of Health Effects, Journal of Toxicology and Environmental Health Part B: Critical Reviews, 6:2, 185-210, DOI: 10.1080/10937400306471.
García-Suástegui WA, Ramos-Chávez LA, Rubio-Osornio M, Calvillo-Velasco M, Atzin-Méndez JA, Guevara J, et al. The Role of CYP2E1 in the Drug Metabolism or Bioactivation in the Brain. Oxid Med Cell Longev. 2017; 2017:4680732-.
Garciá-Suástegui, W. A. et al. The Role of CYP2E1 in the Drug Metabolism or Bioactivation in the Brain. Oxidative Medicine and Cellular Longevity (2017).
Geden MJ, Deshmukh M. Axon degeneration: context defines distinct pathways. Curr Opin Neurobiol. 2016; 39:108-115. doi:10.1016/j.conb.2016.05.002
Guglielmotto M, Tamagno E, Danni O. Oxidative Stress and Hypoxia Contribute to Alzheimer's disease Pathogenesis: Two Sides of the Same Coin. TheScientific World JOURNAL. 2009; 9:195783.
Gunnell D, Eddleston M, Phillips MR, Konradsen F. The global distribution of fatal pesticide self-poisoning: systematic review. BMC Public Health. 2007; 7:357. Published 2007 Dec 21. doi:10.1186/1471-2458-7-357.
Haorah, J. et al. Mechanism of alcohol-induced oxidative stress and neuronal injury. Free Radic. Biol. Med. 45, 1542–1550 (2008).
Harrison PK, Sheridan RD, Green AC, Scott IR, Tattersall JE. A guinea pig hippocampal slice model of organophosphate-induced seizure activity. Journal of Pharmacology and Experimental Therapeutics. 2004; 310:678–686.
Hicks CW, Selvin E. Epidemiology of Peripheral Neuropathy and Lower Extremity Disease in Diabetes. Curr Diab Rep. 2019 Aug 27; 19(10):86. doi: 10.1007/s11892-019-1212-8. PMID: 31456118; PMCID: PMC6755905.
Hicks CW, Wang D, Matsushita K, and Windham BG, Selvin E. Peripheral Neuropathy and All-Cause and Cardiovascular Mortality in U.S. Adults: A Prospective Cohort Study. Ann Intern Med. 2021 Feb; 174(2):167-174. doi: 10.7326/M20-1340. Epub 2020 Dec 8. PMID: 33284680;
Hill RH Jr, Alley CC, Ashley DL, Cline RE, Head SL, Needham LL, et al. Laboratory investigation of a poisoning epidemic in Sierra Leone. J Anal Toxicol 1990; 14(4):213-216.
Hughes RA. Epidemiology of peripheral neuropathy. Curr Opin Neurol. 1995;8(5):335-338. doi:10.1097/00019052-199510000-00001.
Jaga K, Dharmani C. Methyl parathion: an organophosphate insecticide not quite forgotten. Rev Environ Health 2006; 21(1):57-67.
Jin, M., Ande, A., Kumar, A. et al. Regulation of cytochrome P450 2e1 expression by ethanol: role of oxidative stress-mediated pkc/jnk/sp1 pathway. Cell Death Dis 4, e554 (2013). https://doi.org/10.1038/cddis.2013.78
Johnson FO, Chambers JE, Nail CA, Givaruangsawat S, Carr RL. Developmental chlorpyrifos and methyl parathion exposure alters radial-arm maze performance in juvenile and adult rats. Toxicol Sci. 2009; 109(1):132-142. doi:10.1093/toxsci/kfp053.
Kaplan JG, Kessler J, Rosenberg N, et al. Sensory neuropathy associated with Dursban (chlorpyrifos) exposure. Neurology 1993; 43:2193–6
Kim M, Kim H, Kim D, et al. Heme Oxygenase 1 in Schwann Cells Regulates Peripheral Nerve Degeneration Against Oxidative Stress. ASN Neuro. 2019; 11:1759091419838949. doi:10.1177/1759091419838949
Kolb, Bryan; Whishaw, Ian Q., Fundamentals of Human Neuropsychology (5th ed.). 2003, Worth. pp. 102–104. ISBN 978-0-7167-5300-1.
Laxmikant S. Deshpande, Dawn S. Carter, Kristin F. Phillips, Robert E. Blair, Robert J. DeLorenzo, Development of status epilepticus, sustained calcium elevations and neuronal injury in a rat survival model of lethal paraoxon intoxication, NeuroToxicology (2014), Volume 44,2014,Pages 17-26
Li Y, Lein PJ, Liu C, Bruun DA, Tewolde T, Ford G, Ford BD. Spatiotemporal pattern of neuronal injury induced by DFP in rats: A model for delayed neuronal cell death following acute OP intoxication. Toxicology and Applied Pharmacology. 2011; 253:261–269.
Li Y, Lien PJ, Liu C, et al. Neuregulin-1 is neuroprotective in a rat model of organophosphate-induced delayed neuronal injury. Toxicol Appl Pharmacol. 2012; 262(2):194-204. doi:10.1016/j.taap.2012.05.001
Liu H, Wu C. Charcot Marie Tooth 2B Peripheral Sensory Neuropathy: How Rab7 Mutations Impact NGF Signaling? Int J Mol Sci. 2017 Feb 4; 18(2):324. doi: 10.3390/ijms18020324. PMID: 28165391; PMCID: PMC5343860.
Loewenherz C et al. Biological monitoring of organophosphorus pesticide exposure among children of agricultural workers in Central Washington State. Environ Health Persp 1997, 105:1344
Lores EM, Bradway DE, Moseman RF. Organophosphorus pesticide poisonings in humans: determination of residues and metabolites in tissues and urine. Arch Environ Health 1978; 33(5):270-276.
Lotti M, Moretto A. Organophosphate-induced delayed polyneuropathy. Toxicol Rev. 2005; 24(1):37-49. doi: 10.2165/00139709-200524010-00003. PMID: 16042503.
Lotti M. The pathogenesis of organophosphate delayed polyneuropathy. Crit Rev Toxicol 1992; 21:465–87.
Lu Y, Cederbaum AI. CYP2E1 and oxidative liver injury by alcohol. Free Radic Biol Med. 2008; 44(5):723-38.
Ma JQ, Luo RZ, Jiang HX, Liu CM. Quercitrin offers protection against brain injury in mice by inhibiting oxidative stress and inflammation. Food Funct. 2016 Jan; 7(1):549-56. doi: 10.1039/c5fo00913h. PMID: 26510118.
Martyn CN, Hughes RA. Epidemiology of peripheral neuropathy. J Neurol Neurosurg Psychiatry. 1997; 62(4):310-318. doi:10.1136/jnnp.62.4.310
Mendonca HR, Carpi-Santos R, da Costa Calaza K, Blanco Martinez AM. Neuroinflammation and oxidative stress act in concert to promote neurodegeneration in the diabetic retina and optic nerve: galectin-3 participation. Neural Regen Res. 2020; 15(4):625-635. doi:10.4103/1673-5374.266910
Michel TM, Pülschen D, Thome J. The role of oxidative stress in depressive disorders. Curr Pharm Des. 2012; 18(36):5890-9. doi: 10.2174/138161212803523554. PMID: 22681168.
Mishra V, Shuai B, Kodali M, et al. Resveratrol Treatment after Status Epilepticus Restrains Neurodegeneration and Abnormal Neurogenesis with Suppression of Oxidative Stress and Inflammation. Sci Rep. 2015; 5:17807. Published 2015 Dec 7. doi:10.1038/srep17807
Moretto A, Lotti M. Poisoning by organophosphorus insecticides and sensory neuropathy. J Neurol Neurosurg Psychiatry. 1998 Apr; 64(4):463-8. doi: 10.1136/jnnp.64.4.463. PMID: 9576536; PMCID: PMC2170059.
Naughton SX, Beck WD, Wei Z, Wu G, Baas PW, Terry AV Jr. The Carbamate, Physostigmine does not Impair Axonal Transport in Rat Cortical Neurons. Neurosci Insights. 2021; 16:26331055211020289. Published 2021 May 24. Doi: 10.1177/26331055211020289
Naughton SX, Terry AV Jr. Neurotoxicity in acute and repeated organophosphate exposure. Toxicology. 2018; 408:101-112. doi:10.1016/j.tox.2018.08.011
Organophosphorus Insecticide Poisoning. EJIFCC. 1999; 11(2):30-35. Published 1999 Jul 7.
Palop J.J, J. Chin, E.D. Roberson, J. Wang, M.T. Thwin, N. Bien-Ly, J. Yoo, K.O. Ho, G.Q. Yu, A. Kreitzer, et al., Aberrant excitatory neuronal activity and compensatory remodeling of inhibitory hippocampal circuits in mouse models of Alzheimer's disease. Neuron, 2007, 55: 697–711.
Palop J.J., J. Chin, L. Mucke, A network dysfunction perspective on neurodegenerative diseases. Nature, 2006, 443: 768–773.
Pavlovic M, Neubauer D, Al-Tawari AA. Delayed Effects of Transcutaneous Organophosphate Poisoning in Four Children. Child Neurol Open. 2015 Nov 27; 2(4):2329048X15618970. doi: 10.1177/2329048X15618970. PMID: 28503600; PMCID: PMC5417017
Peña Llopis, S. & Pena, L. Antioxidants as Potentially Safe Antidotes for Organophosphorus Poisoning. Current enzyme inhibition 1, 147–156 (2005).
Pereira EF, Aracava Y, DeTolla LJ Jr, Beecham EJ, Basinger GW Jr, Wakayama EJ, Albuquerque EX. (2014). Animal models that best reproduce the clinical manifestations of human intoxication with organophosphorus compounds. J Pharmacol Exp Ther. 350(2):313–321. doi: 10.1124/jpet.114.214932
Persson AK, Hoeijmakers JGJ, Estacion M, Black JA, Waxman SG. Sodium Channels, Mitochondria, and Axonal Degeneration in Peripheral Neuropathy. Trends Mol Med. 2016 May; 22(5):377-390. doi: 10.1016/j.molmed.2016.03.008. Epub 2016 Apr 13. PMID: 27085813.
Petroianu GA, Hasan MY, Arafat K, Nurulain SM, Schmitt A. Weak inhibitors protect cholinesterases from strong inhibitors (paraoxon): in vitro effect of tiapride. J Appl Toxicol. 2005; 25(6):562-567. doi: 10.1002/jat.1097
Pope CN, Brimijoin S. Cholinesterases and the fine line between poison and remedy. Biochem Pharmacol. 2018; 153:205-216. doi:10.1016/j.bcp.2018.01.044
Pundir, C. S.; Chauhan, N. Acetylcholinesterase inhibition-based biosensors for pesticide determination: a review. Anal. Biochem. 2012, 429 (1), 19−31.
Reigart, R. and Roberts, J. Recognition and Management of Pesticide Poisonings, 5th Edition. US EPA (US Environmental Protection Agency, Washington, DC EPA 735-R98-003. pp. 34 54
Rosenberg YJ, Mao L, Jiang X, Lees J, Zhang L, Radic Z, Taylor P. Post-exposure treatment with the oxime RS194B rapidly reverses early and advanced symptoms in macaques exposed to sarin vapor. Chemico-Biological Interactions. 2017; 274:50–57
Rosenstock L, Keifer M, Daniell WE, McConnell R, Claypoole K. (1991) Chronic central nervous system effects of acute organophosphate pesticide intoxication. The Pesticide Health Effects Study Group. Lancet. July 27;338(8761):223–7
Rowinsky , E.K. and R.C. Donehower Paclitaxel (Taxol). New England Journal of Medicine, 1995. 332(15): p. 1004-1014.
Russom CL, LaLone CA, Villeneuve DL, Ankley GT. Development of an adverse outcome pathway for acetylcholinesterase inhibition leading to acute mortality. Environ Toxicol Chem. 2014 Oct; 33(10):2157-69. doi: 10.1002/etc.2662. Epub 2014 Aug 25. PMID: 24922588.
Schattenberg JM, Czaja MJ. Regulation of the effects of CYP2E1-induced oxidative stress by JNK signaling. Redox Biol. 2014; 3:7-15.
Seeley WW, Crawford RK, Zhou J, Miller BL, Greicius MD. Neurodegenerative diseases target large-scale human brain networks. Neuron. 2009;62(1):42-52. doi:10.1016/j.neuron.2009.03.024.
Senanayake N, Karalliedde L: Neurotoxic effects of organophosphorus insecticides: An intermediate syndrome. N Engl J Med 1987; 316:761- 763.
Sharma RK, Upadhyay G, Siddiqi NJ, Sharma B. Pesticides-induced biochemical alterations in occupational North Indian suburban population. Hum Exp Toxicol. 2013 Nov; 32(11):1213-27. doi: 10.1177/0960327112474835. Epub 2013 Feb 19. PMID: 23424210.
Smith, M.T., Guyton, K.Z., Gibbons, C.F., Fritz, J.M., Portier, C.J., Rusyn, I., DeMarini, D.M., Caldwell, J.C., Kavlock, R.J., Lambert, P., Hecht, S.S., Bucher, J.R., Stewart, B.W., Baan, R., Cogliano, V.J., Straif, K. Key Characteristics of Carcinogens as a Basis for Organizing Data on Mechanisms of Carcinogenesis. Environ. Health Perspect. 2016 06; 124(6):713-21
Spicakova A, Anzenbacher P, Liskova B, Kuca K, Fusek J, Anzenbacherova E. Evaluation of possible inhibition of human liver drug metabolizing cytochromes P450 by two new acetylcholinesterase oxime-type reactivators. Food Chem Toxicol. 2016 Feb; 88:100-4. doi: 10.1016/j.fct.2015.11.024. Epub 2015 Dec 31. PMID: 26747974.
Steenland K, Jenkins B, Ames RG, O’Malley M, Chrislip D, Russo J. (1994) Chronic neurological sequelae to organophosphate pesticide poisoning. Am.J.Public Health 84; 731–6.
Straus, D. L., Schlenk, D., and Chambers, J. E. 2000. Hepatic microsomal desulfuration and dearylation of chlorpyrifos and parathion in fingerling channel catfish: Lack of effect from Aroclor 1254. Aquat. Toxicol. 50:141–149.
Sullivan K, Krengel M, Bradford W, Stone C, Thompson TA, Heeren T and White RF. (2018) Neuropsychological functioning in military pesticide applicators from the Gulf War: Effects on information processing speed, attention and visual memory. Neurotoxicol Teratol. Jan-Feb; 65:1–13. doi: 10.1016/j.ntt.2017.11.002.
Taverner T, Crowe FL, Thomas GN, et al. Circulating Folate Concentrations and Risk of Peripheral Neuropathy and Mortality: A Retrospective Cohort Study in the U.K. Nutrients. 2019; 11(10):2443. Published 2019 Oct 14. doi: 10.3390/nu11102443
Taylor P. Anticholinesterase agents. In: Hardman JG, Limbird LE, eds. Goodman and Gilman’s the pharmacological basis of therapeutics, 9th ed. New York: McGraw Hill, 1996:161–76
Thapa S, Min Lv and Xu H, “Acetylcholinesterase: A Primary Target for Drugs and Insecticides”, Mini-Reviews in Medicinal Chemistry 2017; 17(17). https://doi.org/10.2174/1389557517666170120153930
Tomlin C, ed. The pesticide manual. A world compendium, 10th ed. Bath: British Crop Protection Council, 1994.
Topp KS, Tanner KD, Levine JD. Damage to the cytoskeleton of large diameter sensory neurons and myelinated axons in vincristine-induced painful peripheral neuropathy in the rat. J Comp Neurol. 2000; 424(4):563-576.
U.S. Environmental Protection Agency (U.S. EPA). R.E.D. Facts. Ethyl parathion. September 2000. EPA-738-FOO-009. Available at URL: https://www.epa.gov/oppsrrd1/REDs/factsheets/0155fct.pdfpdf iconexternal icon.1/24/13.
Uddin MS, Al Mamun A, Kabir MT, Ahmad J, Jeandet P, Sarwar MS, Ashraf GM, Aleya L. Neuroprotective role of polyphenols against oxidative stress-mediated neurodegeneration. Eur J Pharmacol. 2020 Nov 5; 886:173412. doi: 10.1016/j.ejphar.2020.173412. Epub 2020 Aug 13. PMID: 32771668.
United States, Environmental Protection Agency. Office of Pesticide Programs. (2000). The Use of Data on Cholinesterase Inhibition for Risk Assessments of Organophosphorous and Carbamate Pesticides. https://www.epa.gov/sites/production/files/2015 07/documents/cholin.pdf accessed Nov. 2018.
Uttara, B., Singh, A. V, Zamboni, P. & Mahajan, R. T. Oxidative stress and neurodegenerative diseases: a review of upstream and downstream antioxidant therapeutic options. Curr. Neuropharmacol. 7, 65–74 (2009).
Valek L, Auburger G, Tegeder I. Sensory neuropathy and nociception in rodent models of Parkinson's disease. Dis Model Mech. 2019; 12(6):dmm039396. Published 2019 Jun 27. doi:10.1242/dmm.039396.
Veinlichova A, Jancova P, Siller M, Anzenbacher P, Kuca K, Jun D, Fusek J, Anzenbacherova E. Effect of acetylcholinesterase oxime-type reactivators K-48 and HI-6 on human liver microsomal cytochromes P450 in vitro. Chem Biol Interact. 2009 Aug 14; 180(3):449-53. doi: 10.1016/j.cbi.2009.03.016. Epub 2009 Mar 31. PMID: 19539805.
Viñuela A, Snoek LB, Riksen JA, Kammenga JE. Genome-wide gene expression analysis in response to organophosphorus pesticide chlorpyrifos and diazinon in C. elegans. PLoS One. 2010; 5(8):e12145. Published 2010 Aug 16. doi:10.1371/journal.pone.0012145.
Wakatsuki S, Furuno A, Ohshima M, Araki T. Oxidative stress-dependent phosphorylation activates ZNRF1 to induce neuronal/axonal degeneration. J Cell Biol. 2015 Nov 23; 211(4):881-96. doi: 10.1083/jcb.201506102. Epub 2015 Nov 16
Weissman, B. A. & Raveh, L. Therapy against organophosphate poisoning: the importance of anticholinergic drugs with antiglutamatergic properties. Toxicol Appl Pharmacol 232, 351–358 (2008).
Winkenwerder W (2003). Environmental Exposure Report: Pesticides Final Report. Washington, DC: U.S. Department of Defense, Office of the Special Assistant to the Undersecretary of Defense (Personnel and Readiness) for Gulf War Illnesses Medical Readiness and Military Deployments.
Worek F, Aurbek N, Wille T, Eyer P, Thiermann H. Kinetic analysis of interactions of paraoxon and oximes with human, Rhesus monkey, swine, rabbit, rat and Guinea pig acetylcholinesterase. Toxicology Letters. 2011; 200:19–23
Yiu EM, Ryan MM. Genetic axonal neuropathies and neuronopathies of pre-natal and infantile onset. J Peripher Nerv Syst. 2012 Sep; 17(3):285-300. doi: 10.1111/j.1529-8027.2012.00412.x. PMID: 22971091
Zhao, C., et al., Charcot-Marie-Tooth disease type 2A caused by mutation in a microtubule motor KIF1Bbeta. Cell, 2001. 105(5): p. 587-97